Pathway: chorismate biosynthesis
Organism: Legionella pneumophila (strain Paris)

Class: Metabolic intermediate biosynthesis

Sub-pathway: chorismate from D-erythrose 4-phosphate and phosphoenolpyruvate
Step 2 of 7: 3-dehydroquinate synthase, gene aroB (lpp0995), UniProt Q5X6H0, EC 4.2.3.4
  7-phospho-2-dehydro-3-deoxy-D-arabino-heptonate = 3-dehydroquinate + phosphate [RHEA:21968]
  Cofactors: Co(2+), Zn(2+), NAD(+)
  Location: Cytoplasm
  Function: Catalyzes the conversion of 3-deoxy-D-arabino-heptulosonate 7-phosphate (DAHP) to dehydroquinate (DHQ).
  Evidence for the pathway: by sequence model
Step 3 of 7: 3-dehydroquinate dehydratase, gene aroQ (lpp0530), UniProt Q5X7S5, EC 4.2.1.10
  3-dehydroquinate = 3-dehydroshikimate + H2O [RHEA:21096]
  Function: Catalyzes a trans-dehydration via an enolate intermediate.
  Evidence for the pathway: by sequence model
Step 4 of 7: Shikimate dehydrogenase (NADP(+)), gene aroE (lpp2854), UniProt Q5X189, EC 1.1.1.25
  shikimate + NADP(+) = 3-dehydroshikimate + NADPH + H(+) [RHEA:17737]
  Function: Involved in the biosynthesis of the chorismate, which leads to the biosynthesis of aromatic amino acids. Catalyzes the reversible NADPH linked reduction of 3-dehydroshikimate (DHSA) to yield shikimate (SA).
  Evidence for the pathway: by sequence model
Step 5 of 7: Shikimate kinase, gene aroK (lpp0994), UniProt Q5X6H1, EC 2.7.1.71
  shikimate + ATP = 3-phosphoshikimate + ADP + H(+) [RHEA:13121]
  Cofactors: Mg(2+)
  Location: Cytoplasm
  Evidence for the pathway: by sequence model
Step 6 of 7: 3-phosphoshikimate 1-carboxyvinyltransferase, gene aroA (lpp1374), UniProt Q5X5E6, EC 2.5.1.19
  3-phosphoshikimate + phosphoenolpyruvate => 5-O-(1-carboxyvinyl)-3-phosphoshikimate + phosphate [RHEA:21256]
  Location: Cytoplasm
  Function: Catalyzes the transfer of the enolpyruvyl moiety of phosphoenolpyruvate (PEP) to the 5-hydroxyl of shikimate-3-phosphate (S3P) to produce enolpyruvyl shikimate-3-phosphate and inorganic phosphate.
  Evidence for the pathway: by sequence model
Step 7 of 7: Chorismate synthase, gene aroC (lpp2251), UniProt Q5X2Y6, EC 4.2.3.5
  5-O-(1-carboxyvinyl)-3-phosphoshikimate = chorismate + phosphate [RHEA:21020]
  Cofactors: FMNH2
  Function: Catalyzes the anti-1,4-elimination of the C-3 phosphate and the C-6 proR hydrogen from 5-enolpyruvylshikimate-3-phosphate (EPSP) to yield chorismate, which is the branch point compound that serves as the starting substrate for the three terminal pathways of aromatic amino acid biosynthesis. This reaction introduces a second double bond into the aromatic ring system.
  Evidence for the pathway: by sequence model
